A KEGG ortholog group

[Reactions catalysed]
- 3-Hydroxypropionyl-CoA <=> Propenoyl-CoA + H2O (R03045)

[Pathways]
- Carbon fixation pathways in prokaryotes (map00720)
- Metabolic pathways (map01100)
- Microbial metabolism in diverse environments (map01120)
- Carbon metabolism (map01200)

[Modules]
- Hydroxypropionate-hydroxybutylate cycle (M00375)

[Functional classification]
- Enzymes > 4. Lyases > 4.2  Carbon-oxygen lyases > 4.2.1  Hydro-lyases > 4.2.1.116  3-hydroxypropionyl-CoA dehydratase

Name of this ortholog: 3-hydroxypropionyl-coenzyme A dehydratase
KEGG ortholog K15019
EC: 4.2.1.116

[Cross-references]
- COG: COG1024
- GO: 0043956

[References]
- Ramos-Vera WH et al. Identification of missing genes and enzymes for autotrophic carbon fixation in crenarchaeota. J Bacteriol 193:1201-11 (2011) doi:10.1128/JB.01156-10
- Berg IA et al. A 3-hydroxypropionate/4-hydroxybutyrate autotrophic carbon dioxide assimilation pathway in Archaea. Science 318:1782-6 (2007) doi:10.1126/science.1149976
